Type: synthetic organic

Targets:
AP2 associated kinase 1 [AAK1] (inhibitor, inhibition; pIC50 7.1; human; PMID 34333981)
BMP2 inducible kinase [BMP2K] (inhibitor, inhibition; pIC50 7.4; human; PMID 34333981)
serine/threonine kinase 16 [STK16] (inhibitor, inhibition; pIC50 7.1; human; PMID 34333981)
TANK binding kinase 1 [TBK1] (inhibitor, inhibition; pIC50 7.2; human; PMID 34333981)
tyrosine kinase 2 [TYK2] (inhibitor, inhibition; pIC50 7.2; human; PMID 34333981)

Ligand: compound 6 [PMID: 34333981]